SynGO synapse annotation of PLD1
Organism: Homo sapiens
Type: Gene Ontology causal activity model
Rationale: This publication provides some evidence that PLD1 is involved in the regulation of synaptic transmission. The authors use human purified PLD1b, and inject this in the presynaptic neuron in Aplysia. They find that a catalytically inactive, dominant negative mutant (K898R) inhibits synaptic transmission. No effect was observed with boiled protein or inactivated PLD2, suggesting some specificity to the effect of PLD1b (K898R). The authors suggest that the exogeneously applied PLD1b outcompetes endogenous PLD1. This result should be interpreted with caution, as acute application of protein via the recording pipette may induce off-target effects. Although the authors provide some controls, this remains a limitation of the method. In support of the conclusions of this paper, overexpression of the same mutant in chromaffin cells also reduces fusion (Vitale et. al 2001). 22/11/2017 Pim - Authors try to determine the site of action of the presynaptic effect of PLD1 application. 1. "Catalytically Inactive PLD1 Inhibits Evoked ACh Release" 2. "PLD1 Does Not Control Ca2+ Entry or Ca2+ Sensitivity of the ACh Release Process in Aplysia Neurons" 3. "PLD1 Is Not Involved in the Recruitment/Trafficking of Synaptic Vesicles in Aplysia Neurons" 4. "PLD1 Affects the Number of Functional Release Sites in Aplysia Neurons". Experimental description: GluGlu-tagged catalytically inactive PLD1(K898R) or PLD2(K758R) proteins were prepared and purified on an affinity column as described (14, 21). From reference 21 (PMID 11665610): Expression and Purification of Glu-Glu-Tagged Phospholipase D Isoform 1, Using Baculoviral System In our previous experience, human PLD1 protein purified using the baculoviral system [either untagged or with a hexahistidine (His6) tag] exhibited limited stability. Activity decreased noticeably each day and little was left after 3-4 days. To assist with purification, we explored expression of PLD1 with a Glu-Glu tag (MEYMPMEG) fused to the amino terminus. The purified protein was unexpectedly found to be relatively stable; no detectable loss of enzyme activity is observed over a period of storage at 4° for 10 days. 22/11/2017 Pim - Paper used human PLD1 injected in Aplysia neurons.
Gene products: PLD1

Annotated activities:
1. activity of PLD1 [over expression analysis, patch-clamp recording: PMID 11752468]
   part of: regulation of synaptic vesicle cycle (occurs in cholinergic synapse) [PMID 11752468]